# Uncharacterized zinc-type alcohol dehydrogenase-like protein YcjQ (ycjQ, b1313, UniProt P76043)

Organism: Escherichia coli K-12 MG1655
EC: 1.1.1.-
General function: zinc ion binding

## Gene Ontology
Function: oxidoreductase activity; zinc ion binding